# Rivanicline galactarate (USAN)
KEGG drug D08987

[Properties]
- Formula: (C10H14N2)2. C6H10O8
- Exact mass: 534.2690
- Mol weight: 534.60

[Efficacy]
- Anti-inflammatory, Nicotinic acetylcholine receptor partial agonist

[Targets]
- CHRNA4/CHRNB2

[Pathways of the targets]
- Neuroactive ligand-receptor interaction (hsa04080)
- Cholinergic synapse (hsa04725)

[Class]
- Neuropsychiatric agent
- DG01571  Nicotinic cholinergic receptor partial agonist

[Classification]
- Drug groups > Neuropsychiatric agent > DG01571  Nicotinic cholinergic receptor partial agonist
- Target-based classification of drugs > Ion channels > Ligand-gated ion channels > Acetylcholine (nicotinic) > CHRNA4/CHRNB2

[Comment]
- Treatment of ulcerative colitis

[Cross-references]
- CAS: 675132-86-2
- PubChem: 96025670
- LigandBox: D08987
